Text mining of the figure suggests these Homo sapiens genes: IL2, KRAS, MTOR, TF, C6, C5, STAT3, IL6, MYC, IDH2, LRP1, ANXA1, EEF2, C3, DEAF1, PAK2, APAF1, HMGB1P1, HMGB2, HMGB1, SP100, CDKL4, MYH6, SYNPO2, APOB, BBS10, HMGB3, ACTN1, DDX46, ACTN4, TRANK1, C2, CBL, GTF3C1, OAS1, LAP3, CS

Caption: Proteogenomic programs underpin tumor ecotypes(A) Heatmap of proteomics-derived Hallmark pathway activity across ecotypes. Colors indicate signed −log10 FDR from one-vs.-rest WRSs.(B–D) Top 25 transcription factors (B), kinases (C), and miRNAs (D) with the strongest differential activity across one-vs.-rest comparisons (WRS). For miRNA, only those with concordant activity and abundance are shown.(E) Heatmap of significantly regulated PTM sites by PTM type from one-vs.-rest ecotype comparisons (WRS); (top) upregulated sites; (bottom) downregulated sites (|signed −log10 FDR| > 2), without concordant RNA or protein changes.(F–J) Boxplots comparing protein, PTM, or inferred activity between a specific ecotype and others for (F) DEAF1 (protein, pT432, TF activity), (G) PAK2 (protein, pS197, kinase activity), (H) IDH2 (protein, acK106), (I) ANXA1 (protein, ubK312), and (J) LRP1 (protein, glycosylation N4H5F0S1G0 at N1575). (C1: 30 vs. 121; C5: 38 vs. 113).(K) Boxplots of EEF2 protein abundance and the intra-protein cross-link K252-K239 in C5 vs. others (protein: 38 vs. 113; XL-MS: 36 vs. 101).(L) Hierarchical organization of modules derived from the XL-MS PPI network.(M) Representative modules from (L) showing differential abundance across ecotypes and tumor vs. NAT. (Top) Module networks colored by tumor vs. NAT expression; edge styles denote interaction groups determined by the XL-Ranker. (Bottom) Boxplots of module abundance across tumor, NAT, and ecotypes (tumor: 114, NAT: 29, C1: 26, C2: 20, C3: 14, C4: 32, C5: 36, C6: 9).∗p < 0.05, ∗∗p < 0.01, ∗∗∗p < 0.001, ∗∗∗∗p < 0.0001. Also see Figure S4 and Table S4
Paper: A 15-layer multi-omics analysis of gastric cancer ecotypes provides therapeutic insights. Yuefan Wang, et al. Cell Rep Med. 2026 May 19;7(5). PMC13198309, F4
Pathway figure: Proteogenomic programs underpin tumor ecotypes(A) Heatmap of proteomics-derived Hallmark pathway activity across ecotypes
